Lipid Dys-Homeostasis Contributes to APOE4-Associated AD Pathology
Lipid Dys-Homeostasis Contributes to APOE4-Associated AD Pathology. Adina-Nicoleta Lazar, et al. Cells. 2022 Nov;11(22):3616. PMC9688773, F8

(A) Pathway of cholesterol synthesis in the brain from acetylCoA reduction by HMGC reductase, through the action of 7-dehydrocholesterol reductase (DHCR7) and 3β-hydroxysterol 24-reductase (DHCR24); its catabolism involves the formation of various catabolites by the actions of several enzymes such as cytochrome P450 family 46 subfamily A member 1 (CYP46a1) and hydroxy-delta-5-steroid dehydrogenase, 3 beta- and steroid delta-isomerase 7 (HSD3b7); (B) Pathway of PC and PE synthesis []. Abbreviations: PCCT—phosphocholine cytidylyltransferase, encoded by Pcyt1b; PECT—phosphoethanolamine cytidylyltransferase, encoded by Pcyt2; CDP-choline—cytidil-5-diphosphocholine; CDP-ethanolamine—cytidil-5-diphosphoethanolamine; PC—phosphatidylcholine; PE—phosphatirylethanolamine; PEMT—phosphatidylethanolamine N-methyltransfera.se.

Candidate Homo sapiens genes, from OCR of the figure and alias matching: DHCR7, DHCR24, HMGCR, PC, PCYT2, PEMT
Candidate Mus musculus genes, from OCR of the figure and alias matching: Dhcr7, Dhcr24, Hmgcr, pc, Pcyt2, Pemt
